HIVEP3: pathway-derived functional interactions
Reactome functional interaction network. Organism: Homo sapiens.

HIVEP3 acts on [catalysis, shared input] RPS27A, UBA52, UBB, UBC.
HIVEP3 is acted on by [catalysis] ADRM1, PSMA1, PSMA2, PSMA3, PSMA4, PSMA5, PSMA6, PSMA7, PSMB1, PSMB2, PSMB3, PSMB4, PSMB5, PSMB6, PSMB7, PSMC1, PSMC2, PSMC3, PSMC4, PSMC5, PSMC6, PSMD1, PSMD11, PSMD12, PSMD13, PSMD14, PSMD2, PSMD3, PSMD6, PSMD7, PSMD8, SEM1.
HIVEP3 is functionally linked, without direction, to [same complex, shared input] RUNX2, WWP1.